TNPO1 (transportin 1)
Signalling relations curated in SPIKE. Organism: Homo sapiens.

Member of: importin beta (family)
Interacts with: RAN (Y2H) [PMID 10353245, 17145710]; ACTB (Y2H) [PMID 17145710]; NXF1 (IP) [PMID 10668806, 16713569]; SNX6 (IP) [PMID 16713569]; IGKV1-16 [PMID 11971900]; GRB2 [PMID 17474147]; ZACN [PMID 15507604]; YWHAZ [PMID 15161933]